Pank1 (MGI:MGI:1922985)
GO-CAM causal activity model. Organism: Mus musculus.

Annotated activities:
- Pank1 acts causally upstream of or within coenzyme A biosynthetic process [PMID 16040613, PMID 22815849]
- Pank1 has pantothenate kinase activity [PMID 12095677, PMID 12095680]
- Pank1 has pantothenate kinase activity; occurs in liver [PMID 20559429]
Other statements:
- Pank1 (located in cell periphery) [PMID 22072979]
- Pank1 (located in cytosol) [PMID 23152917]
- Pank1 (located in nucleus) [PMID 23152917]
- Pank1 (located in recycling endosome) [PMID 23152917]
- Pank1 (part of clathrin coat) [PMID 23152917]